ACSS3 (Homo sapiens): relations recorded in Recon X
The pairs below are inferred automatically from reactions and complexes. Any citations are for those, not for the pair itself.

ACSS3 catalyses a step that follows the step catalysed by AK5 [PMID 7061426, 7150652, 8717435, 10215863, 16906315]; AOX1 [PMID 131802, 1810251, 7061426, 7150652, 8717435, 16906315]; CMPK1 [PMID 7061426, 7150652, 8717435, 10462544, 11912132, 16906315]; CYP4F8 [PMID 4140137, 4190298, 10405341]; ESD [PMID 4140137, 4190298, 4436331, 8460164]; HADH [PMID 4140137, 4190298, 10727395]; HSD17B10 [PMID 4140137, 4190298, 10727395]; HSD17B4 [PMID 4140137, 4190298, 10727395]; KYNU [PMID 4140137, 4190298, 9180257]; MTHFD1 [PMID 4140137, 4190298]; NME1 [PMID 7061426, 7150652, 8717435, 16906315]; NME2 [PMID 7061426, 7150652, 8717435, 16906315]; NME3 [PMID 7061426, 7150652, 8717435, 16906315]; NME6 [PMID 7061426, 7150652, 8717435, 16906315]; SLC2A11 [PMID 1634504, 1695905, 1701966, 2182619, 3399500, 7061426 and 13 more]; SLC2A2 [PMID 1634504, 1695905, 1701966, 2182619, 3399500, 7061426 and 13 more]; SLC2A5 [PMID 1634504, 1695905, 1701966, 2182619, 3399500, 7061426 and 13 more]; SLC2A7 [PMID 1634504, 1695905, 1701966, 2182619, 3399500, 7061426 and 13 more]; SLC2A8 [PMID 1634504, 1695905, 1701966, 2182619, 3399500, 7061426 and 13 more]; SLC5A9 [PMID 7061426, 7150652, 8717435, 12748858, 15607332, 16906315]; SLC7A9 [PMID 4140137, 4190298, 12739169]; SORD [PMID 7061426, 7150652, 8717435, 14965227, 16906315]; TUBA8 [PMID 4140137, 4190298, 10727395].
ACSS3 catalyses a step that precedes the step catalysed by ACAD8 [PMID 7061426, 7150652, 8717435, 11768308, 16906315]; ACAD9 [PMID 7061426, 7150652, 8717435, 11768308, 16906315]; ACADL [PMID 7061426, 7150652, 8717435, 11768308, 16906315]; ACADM [PMID 7061426, 7150652, 8717435, 11768308, 16906315]; ACADVL [PMID 7061426, 7150652, 8717435, 11768308, 16906315]; ACOX1 [PMID 7061426, 7150652, 8717435, 11768308, 16906315]; ACOX3 [PMID 7061426, 7150652, 8717435, 11768308, 16906315]; AK5 [PMID 7061426, 7150652, 8717435, 10215863, 16906315]; ALDH1L1 [PMID 4140137, 4190298]; ALDH5A1 [PMID 4276999, 7061426, 7150652, 8717435, 11945275, 16906315]; AOX1 [PMID 131802, 1810251, 7061426, 7150652, 8717435, 16906315]; CMPK1 [PMID 7061426, 7150652, 8717435, 10462544, 11912132, 16906315]; ESD [PMID 4140137, 4190298, 4436331, 8460164]; GFPT1 [PMID 1460020, 7061426, 7150652, 8717435, 10198162, 11842094 and 1 more]; GFPT2 [PMID 1460020, 7061426, 7150652, 8717435, 10198162, 11842094 and 1 more]; GPI [PMID 2241164, 7061426, 7150652, 8530082, 8717435, 16906315 and 1 more]; HADH [PMID 4140137, 4190298, 10727395]; HSD17B10 [PMID 4140137, 4190298, 10727395]; HSD17B4 [PMID 4140137, 4190298, 10727395]; KIAA0319 [PMID 4276999, 7061426, 7150652, 8717435, 11945275, 16906315]; MPI [PMID 7061426, 7150652, 8717435, 16906315]; MTHFD1 [PMID 4140137, 4190298]; NME1 [PMID 7061426, 7150652, 8717435, 16906315]; NME2 [PMID 7061426, 7150652, 8717435, 16906315]; NME3 [PMID 7061426, 7150652, 8717435, 16906315].
ACSS3 catalyses a step that precedes the step catalysed by NME6 [PMID 7061426, 7150652, 8717435, 16906315]; PFKFB1 [PMID 7061426, 7150652, 8717435, 16906315]; PFKFB2 [PMID 7061426, 7150652, 8717435, 16906315]; PFKFB3 [PMID 7061426, 7150652, 8717435, 16906315]; PFKFB4 [PMID 7061426, 7150652, 8717435, 16906315]; PFKL [PMID 7061426, 7150652, 8717435, 16906315]; PFKM [PMID 7061426, 7150652, 8717435, 16906315]; PFKP [PMID 7061426, 7150652, 8717435, 16906315]; SLC25A19 [PMID 7061426, 7150652, 8717435, 11226231, 16906315]; SLC26A4 [PMID 4140137, 4190298, 12759755]; SLC7A9 [PMID 4140137, 4190298, 12739169]; TALDO1 [PMID 7061426, 7150652, 8717435, 16906315]; TKT [PMID 7061426, 7150652, 8717435, 16906315]; TKTL2 [PMID 7061426, 7150652, 8717435, 16906315]; TUBA8 [PMID 4140137, 4190298, 10727395].
ACSS3 controls consumption of D-fructose [PMID 7061426, 7150652, 8717435, 16906315]; ITP(3-) [PMID 7061426, 7150652, 8717435, 16906315]; N-formylanthranilate [PMID 4140137, 4190298]; anthranilate [PMID 4140137, 4190298]; dATP(4-) [PMID 7061426, 7150652, 8717435, 16906315]; dihydroxyacetone [PMID 1730777, 3042787]; formate [PMID 4140137, 4190298]; glycerone phosphate(2-) [PMID 1730777, 3042787].
ACSS3 controls production of D-fructose 6-phosphate(2-) [PMID 7061426, 7150652, 8717435, 16906315]; IDP(3-) [PMID 7061426, 7150652, 8717435, 16906315]; N-formylanthranilate [PMID 4140137, 4190298]; anthranilate [PMID 4140137, 4190298]; dADP(3-) [PMID 7061426, 7150652, 8717435, 16906315]; dihydroxyacetone [PMID 1730777, 3042787]; formate [PMID 4140137, 4190298]; glycerone phosphate(2-) [PMID 1730777, 3042787].